A KEGG reference pathway (all organisms)

Interactions and regulation
* TP53 indirectly activates SCO2.
* SIRT6 inhibits MYC and HIF1A.
* KIT group (KIT, MET, RET, EGFR, ERBB2, NTRK1, NTRK3, PDGFRA, PDGFRB, FGFR1, FGFR2, FGFR3, FLT3) indirectly activates HRAS/KRAS/NRAS.
* HRAS/KRAS/NRAS activates RAF1.
* RAF1 activates MAP2K1/MAP2K2 by phosphorylation.
* MAP2K1/MAP2K2 activates ERK by phosphorylation.
* ERK activates MYC by phosphorylation.
* MYC induces expression of glsA, SLC1A5, SLC2A2, SLC2A1, HK, PGAM, PK and LDH.
* TP53 has lost its interaction with SCO2.
* TP53 has lost its interaction with G6PD and SLC2A1/SLC2A2.
* SIRT6 has lost its interaction with MYC and HIF1A.
* HIF1A induces expression of SLC2A1, HK, PGAM, LDH, PK, pfkA and PDK1.
* EGFR indirectly activates PIK3CA_B_D/PIK3R1_2_3.
* PIK3CA_B_D/PIK3R1_2_3 indirectly activates AKT.
* AKT indirectly activates MTOR.
* MTOR indirectly activates HIF1A and SLC7A5.
* ERBB2 indirectly activates PIK3CA_B_D/PIK3R1_2_3.
* MET indirectly activates PIK3CA_B_D/PIK3R1_2_3.
* TP53 has lost its interaction with TIGAR and PTEN.
* PDK1 inhibits PDHA/PDHB.

Orthologs on the map
* L-lactate dehydrogenase (LDH, ldh, K00016) [EC 1.1.1.27]: human LDHAL6A, LDHA, LDHB, LDHC, LDHAL6B
* isocitrate dehydrogenase (IDH1, IDH2, K00031) [EC 1.1.1.42]: human IDH1, IDH2; budding yeast IDP1, IDP2, IDP3; E. coli icd
* glucose-6-phosphate 1-dehydrogenase (G6PD, zwf, K00036) [EC 1.1.1.49, 1.1.1.363]: human G6PD; budding yeast ZWF1; E. coli zwf
* pyruvate dehydrogenase E1 component subunit alpha (PDHA, pdhA, K00161) [EC 1.2.4.1]: human PDHA1, PDHA2; budding yeast PDA1
* pyruvate dehydrogenase E1 component subunit beta (PDHB, pdhB, K00162) [EC 1.2.4.1]: human PDHB; budding yeast PDB1
* hexokinase (HK, K00844) [EC 2.7.1.1]: human HK1, HK2, HK3, HKDC1; budding yeast GLK1, EMI2, HXK1, HXK2, NGK1
* 6-phosphofructokinase 1 (pfkA, PFK, K00850) [EC 2.7.1.11]: human PFKL, PFKM, PFKP; budding yeast PFK1, PFK2; E. coli pfkA
* pyruvate kinase (PK, pyk, K00873) [EC 2.7.1.40]: human PKM; budding yeast CDC19, PYK2; E. coli pykF, pykA
* phosphatidylinositol-4,5-bisphosphate 3-kinase catalytic subunit alpha/beta/delta (PIK3CA_B_D, K00922) [EC 2.7.1.153]: human PIK3CA, PIK3CB, PIK3CD, PIK3CG
* phosphatidylinositol-3,4,5-trisphosphate 3-phosphatase and dual-specificity protein phosphatase PTEN (PTEN, K01110) [EC 3.1.3.16, 3.1.3.48, 3.1.3.67]: human PTEN; budding yeast TEP1
* glutaminase (glsA, GLS, K01425) [EC 3.5.1.2]: human GLS2, GLS; E. coli glsA, glsB
* 2,3-bisphosphoglycerate-dependent phosphoglycerate mutase (PGAM, gpmA, K01834) [EC 5.4.2.11]: human PGAM4, PGAM1, PGAM2; budding yeast GPM2, GPM1, GPM3; E. coli gpmA
* phosphoinositide-3-kinase regulatory subunit alpha/beta/delta (PIK3R1_2_3, K02649): human P3R3URF-PIK3R3, PIK3R5, PIK3R1, PIK3R2, PIK3R3
* GTPase HRas (HRAS, K02833): human HRAS
* neurotrophic tyrosine kinase receptor type 1 (NTRK1, TRKA, K03176) [EC 2.7.10.1]: human NTRK1
* epidermal growth factor receptor (EGFR, ERBB1, K04361) [EC 2.7.10.1]: human EGFR
* fibroblast growth factor receptor 1 (FGFR1, CD331, K04362) [EC 2.7.10.1]: human FGFR1
* platelet-derived growth factor receptor alpha (PDGFRA, CD140A, K04363) [EC 2.7.10.1]: human PDGFRA
* RAF proto-oncogene serine/threonine-protein kinase (RAF1, K04366) [EC 2.7.11.1]: human RAF1
* mitogen-activated protein kinase kinase 1 (MAP2K1, MEK1, K04368) [EC 2.7.12.2]: human MAP2K1
* mitogen-activated protein kinase kinase 2 (MAP2K2, MEK2, K04369) [EC 2.7.12.2]: human MAP2K2
* mitogen-activated protein kinase 1/3 (ERK, MAPK1_3, K04371) [EC 2.7.11.24]: human MAPK1, MAPK3; budding yeast FUS3, KSS1
* Myc proto-oncogene protein (MYC, K04377): human MYC
* tumor protein p53 (TP53, P53, K04451): human TP53
* RAC serine/threonine-protein kinase (AKT, K04456) [EC 2.7.11.1]: human AKT3, AKT1, AKT2
* receptor tyrosine-protein kinase erbB-2 (ERBB2, HER2, K05083) [EC 2.7.10.1]: human ERBB2
* platelet-derived growth factor receptor beta (PDGFRB, CD140B, K05089) [EC 2.7.10.1]: human PDGFRB
* proto-oncogene tyrosine-protein kinase Kit (KIT, SCFR, K05091) [EC 2.7.10.1]: human KIT
* fms-related tyrosine kinase 3 (FLT3, FLK2, K05092) [EC 2.7.10.1]: human FLT3
* fibroblast growth factor receptor 2 (FGFR2, CD332, K05093) [EC 2.7.10.1]: human FGFR2
* fibroblast growth factor receptor 3 (FGFR3, CD333, K05094) [EC 2.7.10.1]: human FGFR3
* proto-oncogene tyrosine-protein kinase Met (MET, HGFR, K05099) [EC 2.7.10.1]: human MET
* neurotrophic tyrosine kinase, receptor type 3 (NTRK3, TRKC, K05101) [EC 2.7.10.1]: human NTRK3
* proto-oncogene tyrosine-protein kinase Ret (RET, K05126) [EC 2.7.10.1]: human RET
* solute carrier family 1 (neutral amino acid transporter), member 5 (SLC1A5, K05616): human SLC1A5
* serine/threonine-protein kinase mTOR (MTOR, FRAP, K07203) [EC 2.7.11.1]: human MTOR; budding yeast TOR1, TOR2
* MFS transporter, SP family, solute carrier family 2 (facilitated glucose transporter), member 1 (SLC2A1, GLUT1, K07299): human SLC2A1
* MFS transporter, SP family, solute carrier family 2 (facilitated glucose transporter), member 2 (SLC2A2, GLUT2, K07593): human SLC2A2
* GTPase KRas (KRAS, KRAS2, K07827): human KRAS; budding yeast RAS2, RAS1
* GTPase NRas (NRAS, K07828): human NRAS
* MFS transporter, MCT family, solute carrier family 16 (monocarboxylic acid transporters), member 3 (SLC16A3, K08180): human SLC16A3
* hypoxia-inducible factor 1 alpha (HIF1A, K08268): human HIF1A
* NAD-dependent protein deacetylase sirtuin 3 (SIRT3, SIR2L3, K11413) [EC 2.3.1.286]: human SIRT3
* NAD-dependent protein deacetylase sirtuin 6 (SIRT6, SIR2L6, K11416) [EC 2.3.1.286]: human SIRT6
* pyruvate dehydrogenase kinase isoform 1 (PDK1, K12077) [EC 2.7.11.2]: human PDK1; budding yeast PKP1
* glucokinase (GCK, K12407) [EC 2.7.1.2]: human GCK
* solute carrier family 7 (L-type amino acid transporter), member 5 (SLC7A5, LAT1, K13780): human SLC7A5
* fructose-2,6-bisphosphatase (TIGAR, K14634) [EC 3.1.3.46]: human TIGAR
* protein SCO2 (SCO2, K23755): human SCO2

Compounds
* Pyruvate (C00022)
* Acetyl-CoA (C00024)
* L-Glutamate (C00025)
* 2-Oxoglutarate (C00026)
* D-Glucose (C00031)
* Oxaloacetate (C00036)
* Glycine (C00037)
* L-Alanine (C00041)
* Succinate (C00042)
* L-Aspartate (C00049)
* L-Arginine (C00062)
* L-Glutamine (C00064)
* L-Serine (C00065)
* L-Methionine (C00073)
* Phosphoenolpyruvate (C00074)
* L-Tryptophan (C00078)
* L-Phenylalanine (C00079)
* L-Tyrosine (C00082)
* D-Fructose 6-phosphate (C00085)
* D-Glucose 6-phosphate (C00092)
* L-Cysteine (C00097)
* Fumarate (C00122)
* L-Leucine (C00123)
* L-Histidine (C00135)
* L-Proline (C00148)
* (S)-Malate (C00149)
* L-Asparagine (C00152)
* Citrate (C00158)
* L-Valine (C00183)
* (S)-Lactate (C00186)
* 3-Phospho-D-glycerate (C00197)
* Isocitrate (C00311)
* D-Fructose 1,6-bisphosphate (C00354)
* L-Isoleucine (C00407)
* 2-Phospho-D-glycerate (C00631)
* beta-D-Fructose 2,6-bisphosphate (C00665)
* Superoxide (C00704)

The pathway described above: Central carbon metabolism in cancer
KEGG reference pathway map05230
Class: Human Diseases > Cancer: overview

Malignant transformation of cells requires specific adaptations of cellular metabolism to support growth and survival. In the early twentieth century, Otto Warburg established that there are fundamental differences in the central metabolic pathways operating in malignant tissue. He showed that cancer cells consume a large amount of glucose, maintain high rate of glycolysis and convert a majority of glucose into lactic acid even under normal oxygen concentrations (Warburg's Effects). More recently, it has been recognized that the 'Warburg effect' encompasses a similarly increased utilization of glutamine. From the intermediate molecules provided by enhanced glycolysis and glutaminolysis, cancer cells synthesize most of the macromolecules required for the duplication of their biomass and genome. These cancer-specific alterations represent a major consequence of genetic mutations and the ensuing changes of signalling pathways in cancer cells. Three transcription factors, c-MYC, HIF-1 and p53, are key regulators and coordinate regulation of cancer metabolism in different ways, and many other oncogenes and tumor suppressor genes cluster along the signaling pathways that regulate c-MYC, HIF-1 and p53.

Related pathways
* Glycolysis / Gluconeogenesis (map00010)
* Citrate cycle (TCA cycle) (map00020)
* Pentose phosphate pathway (map00030)
* Oxidative phosphorylation (map00190)
* Alanine, aspartate and glutamate metabolism (map00250)
* Glycine, serine and threonine metabolism (map00260)
* Arginine and proline metabolism (map00330)
* Fatty acid metabolism (map01212)
* MAPK signaling pathway (map04010)
* HIF-1 signaling pathway (map04066)
* mTOR signaling pathway (map04150)
* PI3K-Akt signaling pathway (map04151)

References
* Soga T. Cancer metabolism: key players in metabolic reprogramming. Cancer Sci 104:275-81 (2013) doi:10.1111/cas.12085
* Vander Heiden MG et al. Understanding the Warburg effect: the metabolic requirements of cell proliferation. Science 324:1029-33 (2009) doi:10.1126/science.1160809
* Teicher BA et al. Targeting cancer metabolism. Clin Cancer Res 18:5537-45 (2012) doi:10.1158/1078-0432.CCR-12-2587
* Levine AJ and Puzio-Kuter AM. The control of the metabolic switch in cancers by oncogenes and tumor suppressor genes. Science 330:1340-4 (2010) doi:10.1126/science.1193494
* Amoedo ND et al. How does the metabolism of tumour cells differ from that of normal cells. Biosci Rep 33:e00080 (2013) doi:10.1042/BSR20130066
* Cairns RA et al. Regulation of cancer cell metabolism. Nat Rev Cancer 11:85-95 (2011) doi:10.1038/nrc2981
* Munoz-Pinedo C et al. Cancer metabolism: current perspectives and future directions. Cell Death Dis 3:e248 (2012) doi:10.1038/cddis.2011.123
* Cairns RA et al. Cancer cell metabolism. Cold Spring Harb Symp Quant Biol 76:299-311 (2011) doi:10.1101/sqb.2011.76.012856
* Kroemer G and Pouyssegur J. Tumor cell metabolism: cancer's Achilles' heel. Cancer Cell 13:472-82 (2008) doi:10.1016/j.ccr.2008.05.005
* DeBerardinis RJ et al. The biology of cancer: metabolic reprogramming fuels cell growth and proliferation. Cell Metab 7:11-20 (2008) doi:10.1016/j.cmet.2007.10.002
* Koppenol WH et al. Otto Warburg's contributions to current concepts of cancer metabolism. Nat Rev Cancer 11:325-37 (2011) doi:10.1038/nrc3038
* Fogg VC et al. Mitochondria in cancer: at the crossroads of life and death. Chin J Cancer 30:526-39 (2011) doi:10.5732/cjc.011.10018
* Kim JW and Dang CV. Cancer's molecular sweet tooth and the Warburg effect. Cancer Res 66:8927-30 (2006) doi:10.1158/0008-5472.CAN-06-1501
* Yeung SJ et al. Roles of p53, MYC and HIF-1 in regulating glycolysis - the seventh hallmark of cancer. Cell Mol Life Sci 65:3981-99 (2008) doi:10.1007/s00018-008-8224-x
* Li B and Simon MC. Molecular Pathways: Targeting MYC-induced metabolic reprogramming and oncogenic stress in cancer. Clin Cancer Res 19:5835-41 (2013) doi:10.1158/1078-0432.CCR-12-3629
* Shen L et al. The fundamental role of the p53 pathway in tumor metabolism and its implication in tumor therapy. Clin Cancer Res 18:1561-7 (2012) doi:10.1158/1078-0432.CCR-11-3040
* Jones RG and Thompson CB. Tumor suppressors and cell metabolism: a recipe for cancer growth. Genes Dev 23:537-48 (2009) doi:10.1101/gad.1756509
* Maddocks OD and Vousden KH. Metabolic regulation by p53. J Mol Med (Berl) 89:237-45 (2011) doi:10.1007/s00109-011-0735-5
* Chen JQ and Russo J. Dysregulation of glucose transport, glycolysis, TCA cycle and glutaminolysis by oncogenes and tumor suppressors in cancer cells. Biochim Biophys Acta 1826:370-84 (2012) doi:10.1016/j.bbcan.2012.06.004
* Kaelin WG Jr and Thompson CB. Q&A: Cancer: clues from cell metabolism. Nature 465:562-4 (2010) doi:10.1038/465562a
* Galluzzi L et al. Metabolic targets for cancer therapy. Nat Rev Drug Discov 12:829-46 (2013) doi:10.1038/nrd4145
* Phan LM et al. Cancer metabolic reprogramming: importance, main features, and potentials for precise targeted anti-cancer therapies. Cancer Biol Med 11:1-19 (2014) doi:10.7497/j.issn.2095-3941.2014.01.001
* Icard P et al. Understanding the central role of citrate in the metabolism of cancer cells. Biochim Biophys Acta 1825:111-6 (2012) doi:10.1016/j.bbcan.2011.10.007
* Daye D and Wellen KE. Metabolic reprogramming in cancer: unraveling the role of glutamine in tumorigenesis. Semin Cell Dev Biol 23:362-9 (2012) doi:10.1016/j.semcdb.2012.02.002
* Chiarugi A et al. The NAD metabolome--a key determinant of cancer cell biology. Nat Rev Cancer 12:741-52 (2012) doi:10.1038/nrc3340
* Guarente L. The many faces of sirtuins: Sirtuins and the Warburg effect. Nat Med 20:24-5 (2014) doi:10.1038/nm.3438
* Fuchs BC and Bode BP. Amino acid transporters ASCT2 and LAT1 in cancer: partners in crime? Semin Cancer Biol 15:254-66 (2005) doi:10.1016/j.semcancer.2005.04.005
* PubMed ids linked to this entry: 15916903, 16982728, 18177721, 18538731, 18766298, 19270154, 19460998, 20520704, 21127244, 21258394, 21340684, 21508971, 21801601, 22101401, 22156302, 22237205, 22307140, 22349059, 22750268, 23018234, 23071355, 23279446, 23897900, 24079832, 24113830, 24398961, 24738035
